A compound

Reactions
  Pre-alpha-onocerin <=> this compound (R11868, EC 5.4.99.66)

Name of this compound: alpha-Onocerin
KEGG compound C21734
Also called: 8,14-Secogammacera-8(26),14(27)-diene-3beta,21alpha-diol
